Pathway figure: TLR signaling (an example in macrophages and dendritic cells)
Paper: Pattern Recognition Receptor–Dependent Mechanisms of Acute Lung Injury. Meng Xiang, et al. Mol Med. 2010 Jan-Feb;16(1-2):69-82. PMC2785474, F2
Candidate Homo sapiens genes, from OCR of the figure and alias matching: TLR2, TLR1, TLR5, TLR6, TLR4, TIRAP, MYD88, TLR9, TLR3, TLR7, IRAK4, IRAK1, IRAK2, TRAF6, TRAF3, TBK1, IRF3, IRF7
Candidate Mus musculus genes, from OCR of the figure and alias matching: Tlr2, Tlr1, Tlr5, Tlr11, Tlr6, Tlr4, Tirap, Myd88, Tlr9, Tlr3, Tlr7, Irak4, Irak1, Irak2, Traf6, Traf3, Tbk1, Irf3, Irf7

Caption: TLR signaling (an example in macrophages and dendritic cells). TLR2 (TLR2 in association with TLR1 or TLR6), TLR4, TLR5 and TLR11 are localized on the cell surface for ligand recognition. TLR3, TLR7 and TLR9 are localized in the endosome for ligand recognition in the lumen of endosome. All TLRs, except TLR3, recruit MyD88, and TLR1, TLR2, TLR4 and TLR6 recruit the additional adaptor TIRAP, which links the TIR domain with MyD88. TLR3 and TLR4 recruit TRIF. TLR4 requires the additional linker adaptor TRAM, which links the TIR domain of TLR4 with TRIF. Stimulation of the cells with TLR1, TLR2, TLR5, TLR6 and TLR11 ligands initiates the MyD88-dependent pathway whereas TLR3 ligands initiate the TRIF-dependent pathway. TLR4 activates both MyD88-dependent and TRIF-dependent pathways. In the MyD88-dependent pathway, MyD88 recruits the IRAK family of proteins and TRAF6. In turn, TRAF6 activates TAK1. The activated TAK1 activates the IKK complex, which activates NF-κB subunits. The activated TAK1 also activates the MAPK pathway. In the TRIF-dependent pathway, TRIF interacts with RIP1 and TRAF6. Activated TRAF6 and RIP1 activate NF-κB and MAPKs. TRIF also interacts with TRAF3 and activates TBK1/IKKi, which activate IRF3 and IRF7. Cells stimulated with TLR7 and TLR9 ligands activate NF-κB and MAPKs via the MyD88-dependent pathway. To induce type I IFNs, MyD88 associates with the IRAK family of proteins. IRAK1 and IKKα activate IRF7. IRAK1 also interacts with TRAF3 and activates IRF7. The activated NF-κB subunits and IRFs are translocated to the nucleus. NF-κB and MAPKs initiate the transcription of inflammatory cytokine genes whereas IRFs initiate the transcription of type I interferons. (The figure is adapted from [] and used with permission from Elsevier.)
